Type: complex
Organism: Homo sapiens

Curated causal relations that act on it:
- CATSPER1 (Cation channel sperm-associated protein 1) is a component of [this complex].
  Evidence (PMID 34225353; Homo sapiens): The cation channel of sperm (CatSper) is essential for sperm motility and fertility1,2. CatSper comprises the pore-forming proteins CATSPER1-4 and multiple auxiliary subunits, including CATSPERβ, γ, δ, ε, ζ, and EFCAB91,3-9.
- CATSPER2 (Cation channel sperm-associated protein 2) is a component of [this complex].
  Evidence (PMID 34225353; Homo sapiens): The cation channel of sperm (CatSper) is essential for sperm motility and fertility1,2. CatSper comprises the pore-forming proteins CATSPER1-4 and multiple auxiliary subunits, including CATSPERβ, γ, δ, ε, ζ, and EFCAB91,3-9.
- CATSPER3 (Cation channel sperm-associated protein 3) is a component of [this complex].
  Evidence (PMID 34225353; Homo sapiens): The cation channel of sperm (CatSper) is essential for sperm motility and fertility1,2. CatSper comprises the pore-forming proteins CATSPER1-4 and multiple auxiliary subunits, including CATSPERβ, γ, δ, ε, ζ, and EFCAB91,3-9.
- CATSPER4 (Cation channel sperm-associated protein 4) is a component of [this complex].
  Evidence (PMID 34225353; Homo sapiens): The cation channel of sperm (CatSper) is essential for sperm motility and fertility1,2. CatSper comprises the pore-forming proteins CATSPER1-4 and multiple auxiliary subunits, including CATSPERβ, γ, δ, ε, ζ, and EFCAB91,3-9.
- CATSPERB (Cation channel sperm-associated auxiliary subunit beta) is a component of [this complex].
  Evidence (PMID 34225353; Homo sapiens): The cation channel of sperm (CatSper) is essential for sperm motility and fertility1,2. CatSper comprises the pore-forming proteins CATSPER1-4 and multiple auxiliary subunits, including CATSPERβ, γ, δ, ε, ζ, and EFCAB91,3-9.
- CATSPERD (Cation channel sperm-associated auxiliary subunit delta) is a component of [this complex].
  Evidence (PMID 34225353; Homo sapiens): The cation channel of sperm (CatSper) is essential for sperm motility and fertility1,2. CatSper comprises the pore-forming proteins CATSPER1-4 and multiple auxiliary subunits, including CATSPERβ, γ, δ, ε, ζ, and EFCAB91,3-9.
- CATSPERE (Cation channel sperm-associated auxiliary subunit epsilon) is a component of [this complex].
  Evidence (PMID 34225353; Homo sapiens): The cation channel of sperm (CatSper) is essential for sperm motility and fertility1,2. CatSper comprises the pore-forming proteins CATSPER1-4 and multiple auxiliary subunits, including CATSPERβ, γ, δ, ε, ζ, and EFCAB91,3-9.
- CATSPERG (Cation channel sperm-associated auxiliary subunit gamma) is a component of [this complex].
  Evidence (PMID 34225353; Homo sapiens): The cation channel of sperm (CatSper) is essential for sperm motility and fertility1,2. CatSper comprises the pore-forming proteins CATSPER1-4 and multiple auxiliary subunits, including CATSPERβ, γ, δ, ε, ζ, and EFCAB91,3-9.
- CATSPERZ (Cation channel sperm-associated auxiliary subunit zeta) is a component of [this complex].
  Evidence (PMID 34225353; Homo sapiens): The cation channel of sperm (CatSper) is essential for sperm motility and fertility1,2. CatSper comprises the pore-forming proteins CATSPER1-4 and multiple auxiliary subunits, including CATSPERβ, γ, δ, ε, ζ, and EFCAB91,3-9.
- EFCAB9 (EF-hand calcium-binding domain-containing protein 9) is a component of [this complex].
  Evidence (PMID 34225353; Homo sapiens): The cation channel of sperm (CatSper) is essential for sperm motility and fertility1,2. CatSper comprises the pore-forming proteins CATSPER1-4 and multiple auxiliary subunits, including CATSPERβ, γ, δ, ε, ζ, and EFCAB91,3-9.
- TMEM249 (Cation channel sperm-associated auxiliary subunit theta) is a component of [this complex].
  Evidence (PMID 34225353; Homo sapiens): The cation channel of sperm (CatSper) is essential for sperm motility and fertility1,2. CatSper comprises the pore-forming proteins CATSPER1-4 and multiple auxiliary subunits, including CATSPERβ, γ, δ, ε, ζ, and EFCAB91,3-9.
- TMEM262 (Cation channel sperm-associated auxiliary subunit eta) is a component of [this complex].
  Evidence (PMID 34225353; Homo sapiens): The cation channel of sperm (CatSper) is essential for sperm motility and fertility1,2. CatSper comprises the pore-forming proteins CATSPER1-4 and multiple auxiliary subunits, including CATSPERβ, γ, δ, ε, ζ, and EFCAB91,3-9.

Regulated entity: CatSpermasome complex
Identifier: SIGNOR-C574
Members: CATSPERD, TMEM249, CATSPER2, CATSPERE, CATSPERZ, CATSPER1, CATSPER3, CATSPERB, CATSPERG, EFCAB9, CATSPER4, TMEM262